Organism: Homo sapiens

Regulation collected from pathway and interaction resources:
1. SLIT2 (Slit homolog 2 protein) activates [this gene product] [CellTalkDB, Fantom5, HPMR, Ramilowski2015, SIGNOR, Wang, connectomeDB2020, iTALK; PMID 15894287, 31217826, 12941633]
2. SLIT3 (Slit homolog 3 protein) acts on [this gene product] [Cellinker, connectomeDB2020; PMID 30288875, 19741192]
3. ANXA2 (Annexin A2) acts on [this gene product] [ICELLNET, connectomeDB2020; PMID 29786451]
4. FN1 (Fibronectin) acts on [this gene product] [CellTalkDB, Fantom5, STRING, iTALK; PMID 1972721]
5. TARM1 (T-cell-interacting, activating receptor on myeloid cells protein 1) acts on [this gene product] [Cellinker, Wojtowicz2020; PMID 32822567]
6. AR (Androgen receptor) regulates transcription of [this gene product] [HTRIdb; PMID 20610535]

Intercellular roles and location: adhesion, cell adhesion, cell surface, extracellular, plasma membrane, plasma membrane transmembrane, receptor, transmembrane, transmembrane predicted

Target: ROBO4
Identifier: Q8WZ75
Protein name: Roundabout homolog 4